Type: small molecule
Organism: Homo sapiens

Curated causal relations that act on it:
- BDH1 (D-beta-hydroxybutyrate dehydrogenase, mitochondrial) up-regulates the quantity of [this small molecule] by chemical modification.
  Evidence (PMID 40562122; Homo sapiens): β-Hydroxybutyrate dehydrogenase 1 (BDH1), a short-chain dehydrogenase located in the inner mitochondrial membrane, has been extensively studied for its critical role in ketone body metabolism. BDH1 catalyzes the interconversion between beta-hydroxybutyric acid (β-HB) and [this small molecule] (AcAc)
- HMGCL (Hydroxymethylglutaryl-CoA lyase, mitochondrial) up-regulates the quantity of [this small molecule] by chemical modification.
  Evidence (PMID 8617516; Homo sapiens): 3-hydroxy-3-methylglutaryl CoA lyase (HL, EC 4.1.3.4) catalyzes the cleavage of 3-hydroxy-3-methylglutaryl CoA to [this small molecule] and acetyl CoA, the final reaction of both ketogenesis and leucine catabolism.
- (3S)-3-hydroxy-3-methylglutaryl-CoA (small molecule) up-regulates the quantity of [this small molecule] as its precursor.
  Evidence (PMID 8617516; Homo sapiens): 3-hydroxy-3-methylglutaryl CoA lyase (HL, EC 4.1.3.4) catalyzes the cleavage of 3-hydroxy-3-methylglutaryl CoA to [this small molecule] and acetyl CoA, the final reaction of both ketogenesis and leucine catabolism.
- (R)-3-hydroxybutyric acid (small molecule) up-regulates the activity of [this small molecule] as its precursor.
  Evidence (PMID 40562122; Homo sapiens): β-Hydroxybutyrate dehydrogenase 1 (BDH1), a short-chain dehydrogenase located in the inner mitochondrial membrane, has been extensively studied for its critical role in ketone body metabolism. BDH1 catalyzes the interconversion between beta-hydroxybutyric acid (β-HB) and [this small molecule] (AcAc)
- BDH1 (D-beta-hydroxybutyrate dehydrogenase, mitochondrial) down-regulates the quantity of [this small molecule] by chemical modification.
  Evidence (PMID 40562122; Homo sapiens): β-Hydroxybutyrate dehydrogenase 1 (BDH1), a short-chain dehydrogenase located in the inner mitochondrial membrane, has been extensively studied for its critical role in ketone body metabolism. BDH1 catalyzes the interconversion between beta-hydroxybutyric acid (β-HB) and [this small molecule] (AcAc)
- OXCT1 (Succinyl-CoA:3-ketoacid coenzyme A transferase 1, mitochondrial) down-regulates the quantity of [this small molecule] by chemical modification.
  Evidence (PMID 10964512; Homo sapiens): Succinyl-CoA:3-ketoacid-CoA transferase (SCOT2 ; EC 2.8.3.5), a mitochondrial homodimer essential for ketone body utilization, catalyzes the activation of acetoacetate to acetoacetyl-CoA.
- OXCT2 (Succinyl-CoA:3-ketoacid coenzyme A transferase 2, mitochondrial) down-regulates the quantity of [this small molecule] by chemical modification.
  Evidence (PMID 10964512; Homo sapiens): Succinyl-CoA:3-ketoacid-CoA transferase (SCOT2 ; EC 2.8.3.5), a mitochondrial homodimer essential for ketone body utilization, catalyzes the activation of acetoacetate to acetoacetyl-CoA.

Regulated entity: acetoacetic acid
Identifier: CHEBI:15344